Organism: Homo sapiens
Source: Exocarta, tissue

Members (1000):
1. 2, A1BG, A2M, AARS1, ABCB1, ABCD2, ACLY, ACTA1, ACTA2, ACTB, ACTC1, ACTG1, ACTG2, ACTN1, ACTN4, ACTR1A, ACTR2, ACTR3, ACTR3B, ACTR3C, ADAM10, ADAM30, ADAM9, ADAMTS1, ADAMTS13, ADGRE5, ADGRG2, ADGRG6, ADGRV1, ADK, AFP, AGRN, AHCY, AHNAK, AHNAK2, AHSG, AIDA, AKAP12, AKR1A1, ALB, ALCAM, ALDH9A1, ALDOA, ALDOC, AMY2A, AMY2B, ANGPTL3, ANKRD13A, ANP32A, ANP32E
2. ANTXR1, ANTXR2, ANXA1, ANXA11, ANXA2, ANXA3, ANXA4, ANXA5, ANXA6, ANXA7, APEH, APLP2, APMAP, APOA1, APOB, APOBEC3B, APOC2, APOC3, APOE, APOH, APOM, APP, APRT, ARF1, ARF3, ARF4, ARF6, ARHGDIA, ARHGEF1, ARID1A, ARPC3, ARR3, ARRDC1, ASPH, ATP1A1, ATP1A2, ATP1B1, ATP1B3, ATP2B4, ATP6AP1, ATP6V1D, ATRN, BAIAP2, BANF1, BASP1, BCAM, BCHE, BGN, BLVRB, BMP7
3. BSG, BST1, C1QBP, C1R, C3, C4A, C4B, C5, C7, C9, CAB39, CACNA2D1, CACNA2D2, CALR, CALU, CAMKK2, CAND1, CANX, CAPNS1, CAPRIN1, CAPZB, CARD9, CARHSP1, CAV1, CAVIN1, CC2D1A, CCDC50, CCN1, CCNDBP1, CCT2, CCT3, CCT4, CCT5, CCT6A, CCT6B, CCT7, CCT8, CD151, CD276, CD2AP, CD320, CD44, CD46, CD55, CD58, CD59, CD63, CD70, CD81, CD82
4. CD9, CD99, CD99L2, CDC23, CDC42, CDC42SE2, CDCA3, CDCP1, CDH1, CDH3, CDK16, CDK6, CEMIP2, CENPE, CEP350, CEP55, CEP97, CFAP43, CFI, CFL1, CFL2, CHD9, CHMP1A, CHMP2A, CHMP3, CHMP4A, CHMP4B, CHMP4C, CHMP5, CHP1, CIB1, CIRBP, CIT, CKB, CLDN1, CLDN12, CLDN3, CLDND1, CLEC11A, CLEC3B, CLIC1, CLIC4, CLSTN1, CLTA, CLTC, CLTCL1, CLU, CLUH, CNGB1, CNKSR2
5. CNTN1, CNTNAP4, COL12A1, COL15A1, COL18A1, COL1A1, COL6A1, COLEC10, COMP, COPG2, CORO1A, COTL1, CPA1, CPB1, CPD, CPM, CPNE1, CPNE6, CPNE8, CPSF6, CRKL, CROCC, CTNNA1, CTNNB1, CTNND1, CTSD, CTTN, CUL4B, CXADR, CYP17A1, DAG1, DCBLD2, DCTN2, DDR2, DDX39A, DDX39B, DDX3X, DDX3Y, DHX15, DLG1, DLST, DMBT1, DNAH5, DNAJA1, DNAJA2, DNAJC5, DNM3, DPY30, DPYSL2, DSG2
6. DSG3, ECE1, EDF1, EDIL3, EEF1A1, EEF1A2, EEF1B2, EEF1D, EEF1G, EEF2, EFNB1, EGFR, EHD1, EHD3, EHD4, EIF3A, EIF3F, EIF4A1, EIF4A2, EIF4A3, EIF4H, EIF5A, ENO1, ENPP4, ENPP7, EPB41L2, EPCAM, EPHA2, EPS8, ERBIN, ESYT1, EZR, F10, F11R, F13A1, F2, F3, F5, F9, FAM91A1, FASN, FAT4, FBLN1, FBXL4, FERMT2, FERMT3, FGB, FGG, FKBP1A, FLNA
7. FLNB, FLNC, FLOT1, FLOT2, FMOD, FN1, FOLH1, FSCN1, FTH1, FTL, FUBP3, FYN, G6PD, GALNT13, GANAB, GAPDH, GARS1, GBF1, GC, GCN1, GDF15, GDI2, GIPC1, GJC1, GLG1, GLIPR2, GNA11, GNA13, GNAI2, GNAL, GNAS, GNAT2, GNB1, GNB2, GNG11, GOLGA7, GOLM1, GOLM2, GP1BB, GP9, GPC1, GPI, GPRC5A, GPRC5B, GPRC5C, GRB2, GRN, GSN, GSTA5, GSTM2
8. GSTP1, GTSE1, H1-0, H1-2, H1-3, H1-4, H1-5, H2AC12, H2AC14, H2AC15, H2AC18, H2AC20, H2AC21, H2AC25, H2AC4, H2AC6, H2AC7, H2AJ, H2AX, H2AZ1, H2AZ2, H2BC11, H2BC12, H2BC13, H2BC14, H2BC15, H2BC17, H2BC18, H2BC21, H2BC26, H2BC3, H2BC5, H2BC7, H2BC9, H3-3A, H3-4, H3-5, H3C11, H3C15, H4C4, HBB, HBD, HBE1, HBG1, HBG2, HEG1, HGFAC, HGS, HIC2, HLA-B
9. HMGA1, HMGB3, HNRNPA1, HNRNPA2B1, HNRNPC, HNRNPD, HNRNPDL, HNRNPF, HNRNPH1, HNRNPH2, HNRNPK, HPCAL1, HPX, HRAS, HSP90AA1, HSP90AB1, HSP90B1, HSPA13, HSPA1A, HSPA1B, HSPA1L, HSPA2, HSPA5, HSPA6, HSPA8, HSPA9, HSPB1, HSPD1, HSPE1, HSPG2, HYOU1, ICAM1, IGF2, IGF2R, IGFALS, IGFBP2, IGSF3, IGSF8, IL27RA, ILF3, ILK, IMPDH2, IPO5, IQGAP1, IST1, ITCH, ITGA2, ITGA2B, ITGA3, ITGA5
10. ITGA6, ITGAV, ITGB1, ITGB3, ITGB4, ITGB5, ITIH1, ITIH2, ITIH3, ITIH4, ITM2C, JPT1, JUP, KCNN4, KIF15, KIF23, KIF5B, KIRREL1, KLKB1, KMT2C, KNG1, KPNB1, KRAS, KRT1, KRT10, KRT14, KRT15, KRT16, KRT17, KRT18, KRT19, KRT2, KRT31, KRT36, KRT5, KRT6A, KRT6B, KRT6C, KRT7, KRT75, KRT79, KRT8, KRT9, LAMA3, LAMA5, LAMB1, LAMB2, LAMB3, LAMC1, LAMC2
11. LAMP1, LAMP2, LAP3, LDHA, LDHB, LDLR, LETM1, LGALS1, LGALS3BP, LIN7A, LIN7C, LMNA, LNPEP, LOXL2, LPL, LRP1, LRP10, LSM3, LSR, LTF, LUM, LYN, LYPD3, M6PR, MACROH2A1, MAL2, MAP4K4, MAPRE1, MAPRE2, MARCKSL1, MASP1, MDH1, MDH2, MEGF10, MELTF, MFGE8, MGAT5, MIB2, MIF, MITD1, MKRN1, MMP14, MOCS3, MOV10, MPZL1, MPZL2, MRC2, MSMP, MSN, MTPN
12. MUC1, MVB12A, MX1, MYBPC2, MYH10, MYH11, MYH14, MYH9, MYL12A, MYL12B, MYL6, MYO1C, MYO1D, MYOF, NACA, NAP1L1, NAT1, NCSTN, NDRG1, NECTIN2, NEDD4, NEDD4L, NEDD8, NEO1, NFIL3, NHERF1, NINJ1, NME1, NME2, NPC1, NPM1, NPTN, NQO1, NRAS, NRP1, NT5E, NUCB1, NUDT21, OCLN, OGN, OIT3, OLA1, ORAI1, OSMR, OXSR1, P4HB, PA2G4, PABPC1, PABPC4, PACSIN2
13. PACSIN3, PAFAH1B2, PAICS, PARVB, PATJ, PCBP1, PCBP2, PCLO, PCOLCE, PDCD10, PDCD5, PDCD6, PDCD6IP, PDIA3, PDIA6, PEBP1, PEPD, PFDN2, PFDN4, PFDN5, PFKP, PFN1, PFN2, PGAM1, PGAM2, PGAM4, PGK1, PGK2, PGM1, PKD2L2, PKM, PKN3, PLAU, PLAUR, PLCB3, PLCB4, PLD3, PLEKHB2, PLG, PLOD1, PLP2, PLPP3, PLS3, PLSCR1, PLSCR3, PLTP, PLXDC2, PLXNB2, POLD1, POLR3B
14. POSTN, POTEE, PPFIBP2, PPIA, PPIC, PPP1CA, PPP1R12B, PPP2R1A, PPP4R1, PRDX1, PRDX2, PRDX4, PRDX6, PRKCG, PRKCSH, PRKD1, PRKD3, PRNP, PROCR, PRSS23, PSAP, PSMA1, PSMA2, PSMA3, PSMA4, PSMA5, PSMA6, PSMA7, PSMA8, PSMB1, PSMB10, PSMB2, PSMB3, PSMB4, PSMB5, PSMB6, PSMB7, PSMB9, PSMC1, PSMC3, PSMC6, PSMD11, PSMD2, PTBP1, PTGFRN, PTMS, PTPN11, PTTG1IP, PTX3, PVR
15. PXDN, PYGL, QSOX1, RAB10, RAB11B, RAB13, RAB14, RAB1A, RAB1B, RAB21, RAB27B, RAB2A, RAB35, RAB3A, RAB3B, RAB3C, RAB3D, RAB5A, RAB5B, RAB5C, RAB7A, RAB8A, RAB8B, RAC1, RACGAP1, RAD23B, RALA, RALB, RAN, RANBP1, RAP1A, RAP1B, RAP2B, RAPGEF1, RASAL1, RBM3, RBM8A, RBP4, RDX, RELCH, RETN, RHEB, RHOA, RHOF, RO60, RPL10A, RPL12, RPL13, RPL18, RPL23A
16. RPL27A, RPL29, RPL30, RPL31, RPL36, RPL4, RPL5, RPL6, RPL7, RPLP0, RPLP1, RPLP2, RPS10, RPS12, RPS13, RPS14, RPS18, RPS19, RPS2, RPS20, RPS27A, RPS28, RPS3, RPS3A, RPS4X, RPS5, RPS7, RPS8, RPSA, RRAS, RSU1, RTN4, RTRAF, RUVBL1, RYR1, S100A10, S100A11, S100A13, S100A14, S100A16, S100A6, SAA1, SAA2, SAR1A, SAR1B, SCAMP1, SCAMP2, SCAMP3, SCARB1, SCOC
17. SDC1, SDC4, SDCBP, SEMA3C, SEMA4C, SERINC3, SERINC5, SERPINA7, SERPIND1, SERPINF1, SERPINF2, SET, SFN, SH3GL1, SH3KBP1, SHBG, SHC1, SHC2, SIRPA, SIRPB1, SLC16A1, SLC16A3, SLC1A4, SLC1A5, SLC22A8, SLC29A1, SLC2A1, SLC38A2, SLC39A10, SLC39A14, SLC39A6, SLC3A2, SLC44A1, SLC44A2, SLC44A4, SLC4A2, SLC4A7, SLC7A1, SLC7A11, SLC7A5, SMPDL3B, SNAP23, SNF8, SNRPB, SNRPE, SNRPN, SNTB2, SNX18, SNX9, SOD1
18. SOD3, SPINT1, SPINT2, SPON2, SPP2, SPTBN1, SPTBN4, SQSTM1, SRGAP1, SRGN, SRI, SRP14, SRP9, SRSF1, SRSF3, SRSF7, SRSF9, SSR1, ST13, ST14, STAM, STIP1, STMN1, STOM, STX12, STX3, STX4, STX7, SUB1, SUMO2, SUMO3, SUMO4, SUSD2, SYMPK, SYNGR2, SYPL1, SZT2, TACSTD2, TAGLN2, TBC1D10B, TCP1, TF, TFG, TFPI, TFRC, TGM2, THBS1, THBS2, THBS4, THOP1
19. TINAGL1, TJP1, TJP2, TKT, TLN1, TMC7, TMED10, TMEM51, TMOD2, TMX2, TNC, TNFAIP2, TNFAIP8, TNFRSF10A, TNFRSF10B, TNFRSF10D, TOLLIP, TOM1L1, TOP1, TPBG, TPD52, TPI1, TPM3, TPM4, TPT1, TRAP1, TRIM25, TRIM26, TRIP11, TSG101, TSPAN1, TSPAN14, TSPAN15, TSPAN4, TSPAN6, TSPAN9, TST, TTN, TTYH3, TUBA1A, TUBA1B, TUBA1C, TUBA4A, TUBB, TUBB1, TUBB2A, TUBB2B, TUBB3, TUBB4A, TUBB4B
20. TUBB6, TUBGCP3, TXN, TXNRD1, TYRP1, U2AF2, UBA52, UBAC2, UBAP2L, UBB, UBC, UBE2D2, UBE2D3, UBE2L3, UBE2N, UBE2V1, UBE2V2, UCHL1, UGDH, UGP2, VAMP2, VAMP3, VAMP8, VANGL1, VASP, VCL, VCP, VIM, VPS28, VPS37B, VPS37C, VPS4A, VPS4B, VTA1, VTN, WDR1, WWP2, XPNPEP1, XRCC5, YBX1, YES1, YWHAB, YWHAE, YWHAG, YWHAH, YWHAQ, YWHAZ, ZC3HAV1, ZFYVE26, ZYX

Category: Prostate cancer cells